Outline of the molecular pharmacology and response determinants of clinical TOP1 inhibitors
Targeting Topoisomerase I in the Era of Precision Medicine. Anish Thomas, et al. Clin Cancer Res. ;25(22):6581-6589. PMC6858945, F1

Outline of the molecular pharmacology and response determinants of clinical TOP1 inhibitors. A: Right: Chemical structures of the camptothecin derivatives used in the clinic. R1, R2 and R3 refer to the positions of substitutions that confer water solubility to irinotecan and topotecan. Camptothecins are active in lactone form and are readily inactivated at physiological pH in the blood and tissues by E-ring hydrolysis to their ring-open carboxylate form (top right), which is sequestered by serum albumin. Left: The clinical indenoisoquinoline derivatives, LMP400, LMP776 and LMP744. B: Both the camptothecins and indenoisoquinolines trap TOP1CCs by binding at the enzyme-DNA interface. C: Replication damage induced by TOP1 inhibitors. D. Collision of a replication fork with a TOP1CC on the leading strand for DNA synthesis generates a single-ended DNA double-strand break (DSE: double-stranded end) by replication run-off. E. Alternatively, the colliding fork can be remodeled by replication fork reversal (promoted by HLTF, ZRANB3, SMARCL1, RAD51 and PCNA polyubiquitylation) which remodels the TOP1CC to a potentially reversible configuration. Fork restart is promoted by the helicase RecQ1 and the MCM10 replication helicase. PARylation of RecQ1 prevents its activity and thereby keep forks in the reversed configuration. F. Collisions of transcription and replication with trapped TOP1CCs induce the degradation of TOP1 by the ubiquitin proteasome pathway and engage the chromatin response by phosphorylation of histone H2AX (γH2AX). TOP1CCs are excised by TDP1 (tyrosyl DNA phosphodiesterase) and the endonuclease XPF-ERCC1. The primary cytotoxic lesions in cancer cells result from collisions between the trapped TOP1CCs and replication forks. These collisions are repaired by HDR (homology directed repair) and activating ATR (Ataxia Telangiectasia related) and CHK1 kinases as well as PARP (poly[ADPribose]polymerase). Replication collisions also activate the cell death pathways by engaging p53 (TP53) and Schlafen 11 (SLFN11).

Text mining of the figure suggests these Homo sapiens genes: TOP1, DSE, TDP1, SLFN11, MRE11, ATR, CHEK1
Text mining of the figure suggests these Mus musculus genes: Top1, Dse, Tdp1, Atr, Chek1
